aminoglycoside 6'-N-acetyltransferase
EC 2.3.1.82
Class: Transferases > Acyltransferases > Transferring groups other than aminoacyl groups
Systematic name: acetyl-CoA:kanamycin-B N6'-acetyltransferase
Also called: aminoglycoside N6'-acetyltransferase; aminoglycoside-6'-acetyltransferase; aminoglycoside-6-N-acetyltransferase; kanamycin acetyltransferase

Reaction
* acetyl-CoA + kanamycin-B = CoA + N6'-acetylkanamycin-B

Reactions in KEGG
* Acetyl-CoA + Kanamycin B <=> CoA + N6'-Acetylkanamycin-B (R01889)

Substrates
* acetyl-CoA; kanamycin B

Products
* CoA; N6'-acetylkanamycin-B

Comment
* The antibiotics kanamycin A, kanamycin B, neomycin, gentamicin C1a, gentamicin C2 and sisomicin are substrates. The antibiotic tobramycin, but not paromomycin, can also act as acceptor. The 6-amino group of the purpurosamine ring is acetylated.

Orthologs
* aminoglycoside 6'-N-acetyltransferase I (aac6-I, aacA7, K18816)
* aminoglycoside 6'-N-acetyltransferase (aacA, K00663)
* aminoglycoside 6'-N-acetyltransferase I (aac6-I, K18815)
* bifunctional aminoglycoside 6'-N-acetyltransferase / aminoglycoside 2''-phosphotransferase (aacA-aphD, K19883)
* aminoglycoside 6'-N-acetyltransferase II (aac6-II, K19301)
* aminoglycoside 6'-N-acetyltransferase Ib (aac6-Ib, K19278)

History
* EC 2.3.1.82 created 1976 as EC 2.3.1.55, transferred 1999 to EC 2.3.1.82, modified 1999, modified 2015

References
* Le Goffic F and Martel A. [Resistance to aminosides induced by an isoenzyme, kanamycin acetyltransferase] Biochimie 56:893-7 (1974) PMID:4614862
* Benveniste R and Davies J. Enzymatic acetylation of aminoglycoside antibiotics by Escherichia coli carrying an R factor. Biochemistry 10:1787-96 (1971) PMID:4935296
* Dowding JE. Mechanisms of gentamicin resistance in Staphylococcus aureus. Antimicrob Agents Chemother 11:47-50 (1977) PMID:836013
